Left side:
- 4-(trimethylamino)butanoate [4-(trimethylammonio)butanoate]: CHEBI:16244; formula C7H15NO2, charge 0; SMILES C[N+](C)(C)CCCC(=O)[O-]
- NADH [NADH(2−)]: CHEBI:57945; formula C21H27N7O14P2, charge -2; SMILES NC(=O)C1=CN([C@@H]2O[C@H](COP(=O)([O-])OP(=O)([O-])OC[C@H]3O[C@@H](n4cnc5c(N)ncnc54)[C@H](O)[C@@H]3O)[C@@H](O)[C@H]2O)C=CC1
- O2 [dioxygen]: CHEBI:15379; formula O2, charge 0; SMILES O=O
- H(+) [hydron]: CHEBI:15378; formula H, charge 1; SMILES [H+]
Right side:
- succinate semialdehyde [4-oxobutanoate]: CHEBI:57706; formula C4H5O3, charge -1; SMILES O=CCCC(=O)[O-]
- trimethylamine [trimethylammonium]: CHEBI:58389; formula C3H10N, charge 1; SMILES C[NH+](C)C
- NAD(+) [NAD(1−)]: CHEBI:57540; formula C21H26N7O14P2, charge -1; SMILES NC(=O)c1ccc[n+]([C@@H]2O[C@H](COP(=O)([O-])OP(=O)([O-])OC[C@H]3O[C@@H](n4cnc5c(N)ncnc54)[C@H](O)[C@@H]3O)[C@@H](O)[C@H]2O)c1
- H2O [water]: CHEBI:15377; formula H2O, charge 0; SMILES O
Reaction SMILES (left to right): C[N+](C)(C)CCCC(=O)[O-].NC(=O)C1=CN([C@@H]2O[C@H](COP(=O)([O-])OP(=O)([O-])OC[C@H]3O[C@@H](N4C=NC5=C4N=CN=C5N)[C@H](O)[C@@H]3O)[C@@H](O)[C@H]2O)C=CC1.O=O.[H+]>>O=CCCC(=O)[O-].C[NH+](C)C.NC(=O)C1=CC=C[N+]([C@@H]2O[C@H](COP(=O)([O-])OP(=O)([O-])OC[C@H]3O[C@@H](N4C=NC5=C4N=CN=C5N)[C@H](O)[C@@H]3O)[C@@H](O)[C@H]2O)=C1.[H]O[H]
Status: approved, chemically balanced.

Literature: PMID:39206375, PMID:25440057, PMID:29110324, PMID:33158989

These participants make up RHEA:58488: 4-(trimethylamino)butanoate + NADH + O2 + H(+) = succinate semialdehyde + trimethylamine + NAD(+) + H2O
Cross-references: EcoCyc RXN-18258; MetaCyc RXN-18258
